Caption: Synthesis of modified mannosamines and sialic acids.
Paper: Fluorination of Mammalian Cell Surfaces via the Sialic Acid Biosynthetic Pathway. Laila Dafik, et al. Bioorg Med Chem Lett. ;18(22):5945-5947. PMC2702668, S1
Pathway figure: Synthesis of modified mannosamines and sialic acids
